Pathway figure: FAK and tumor microenvironment Cancer cells are surrounded by cancer cell niche or tumor microenvironment components, such as extracellular matrix, endothelial cells, blood vessels; and immune cells, playing a significant role in inflammation
Paper: Targeting FAK in human cancer: from finding to first clinical trials. Vita M Golubovskaya. Front Biosci (Landmark Ed). ;19:687-706. PMC3952878, Figure 5
Automatic matches of the figure's words to Homo sapiens gene names (unchecked): MAPK8, TNFRSF1A, MAPK12, NFKB2, MAPK11, MAPK3, TNF, MAPK9, VEGFB, FLT1, MAPK13, REL, VEGFA, CHUK, RELA, MAPK1, MAPK10, PGF, NFKB1, IKBKB, VEGFC, VEGFD, MAPK14, KDR, IKBKG, RELB, IL6, GRB2, PTK2, FLT4

Caption: FAK and tumor microenvironment Cancer cells are surrounded by cancer cell niche or tumor microenvironment components, such as extracellular matrix, endothelial cells, blood vessels; and immune cells, playing a significant role in inflammation. FAK plays important role in motility and invasion of macrophages. Macrophages release cytokines that affect NF-kappa B and FAK signaling, inflammation and tumor growth. TNF alpha binds TNFR receptor, activates I kappa B kinase (IKK), which phosphorylates IkBα causing its dissociation from NF-kappa B and activating NF-kappa B. Activated NF-kappa B translocates to the nucleus, binds FAK promoter and induces FAK transcription. FAK is required for TNF-alpha induced interleukin-6 transcription, MAPK activation and IL-6 increased transcription and production. Endothelial cells: VEGF production stimulates FAK activation and induces Src-dependent phosphorylation of Y861 FAK in endothelial cells, playing important role in motility, angiogenesis and survival of endothelial cells. In tumors integrin signals activate FAK Y397, Y576/Y577 and Y925 phosphorylation, which leads to binding of Grb-2, Ras/ERK pathway activation and secretion of VEGF, which induce endothelial cells function. Tumor microenvironment regulate cancer cell EMT, metastasis, invasion and tumorigenesis.
